Ammonia Recycling (SMP0000009, PW000009)

Organism: Homo sapiens
Category: Metabolite Pathway / Metabolic

Description:
Ammonia can be rerouted from the urine and recycled into the body for use in nitrogen metabolism. Glutamate and glutamine play an important role in this process. There are many other processes that act to recycle ammonia. asparaginase recycles ammonia from asparagine. Glycine cleavage system generates ammonia from glycine. Histidine ammonia lyase forms ammonia from histidine. Serine dehydratase also produces ammonia by cleaving serine.

Proteins:
Aquaporin-8 (AQP8, O94778); Carbamoyl-phosphate synthase [ammonia], mitochondrial (CPS1, P31327); Asparagine synthetase [glutamine-hydrolyzing] (ASNS, P08243); Glycine dehydrogenase [decarboxylating], mitochondrial (GLDC, P23378); Glutamine synthetase (GLUL, A8YXX4); Glutaminase liver isoform, mitochondrial (GLS2, Q9UI32); L-serine dehydratase/L-threonine deaminase (SDS, P20132); Histidine ammonia-lyase (HAL, P42357); Glutamate dehydrogenase 1, mitochondrial (GLUD1, P00367); Aminomethyltransferase, mitochondrial (AMT, P48728); Isoaspartyl peptidase/L-asparaginase (ASRGL1, Q7L266); Dihydrolipoyl dehydrogenase, mitochondrial (DLD, P09622)

Metabolites:
(R)-lipoic acid; 5,10-Methylene-THF; 8-[(Aminomethyl)sulfanyl]-6-sulfanyloctanoic acid; Adenosine diphosphate; Adenosine monophosphate; Adenosine triphosphate; Ammonia; Carbamoyl phosphate; Carbon dioxide; Dihydrolipoate; Glycine; L-Asparagine; L-Aspartic acid; L-Glutamic acid; L-Glutamine; L-Histidine; L-Serine; NAD; NADH; Oxoglutaric acid; Phosphate; Phosphoric acid; Pyrophosphate; Pyruvic acid; Tetrahydrofolic acid; Urocanic acid; Water

Reactions and transport:
1. Transport: Ammonia [Cytoplasm] => Ammonia [Mitochondrial Matrix]; transporter: Aquaporin-8 (AQP8)
2. L-Histidine <=> Ammonia + Urocanic acid; enzyme: Histidine ammonia-lyase (HAL); EC 4.3.1.3; in Cytoplasm
3. L-Serine => Pyruvic acid + Ammonia; enzyme: L-serine dehydratase/L-threonine deaminase (SDS); in Cytoplasm
4. Water + Carbon dioxide + Ammonia + 2 Adenosine triphosphate => Phosphoric acid + Carbamoyl phosphate + 2 Adenosine diphosphate; enzyme: Carbamoyl-phosphate synthase [ammonia], mitochondrial (CPS1); EC 6.3.4.16; in Mitochondrial Matrix
5. Water + L-Asparagine <=> L-Aspartic acid + Ammonia; enzyme: Isoaspartyl peptidase/L-asparaginase (ASRGL1); in Cytoplasm
6. L-Aspartic acid + Water + Adenosine triphosphate + L-Glutamine <=> Adenosine monophosphate + L-Glutamic acid + L-Asparagine + Pyrophosphate; enzyme: Asparagine synthetase [glutamine-hydrolyzing] (ASNS); EC 6.3.5.4; in Cytoplasm
7. Ammonia + Adenosine triphosphate + L-Glutamic acid => L-Glutamine + Phosphate + Adenosine diphosphate; enzyme: Glutamine synthetase (GLUL); EC 6.3.1.2; in Mitochondrial Matrix
8. L-Glutamine + Water => Ammonia + L-Glutamic acid; enzyme: Glutaminase liver isoform, mitochondrial (GLS2); EC 3.5.1.2; in Mitochondrial Matrix
9. Water + L-Glutamic acid + NAD => Ammonia + Oxoglutaric acid + NADH; enzyme: Glutamate dehydrogenase 1, mitochondrial (GLUD1); EC 1.4.1.3; in Mitochondrial Matrix
10. Dihydrolipoate + NAD => (R)-lipoic acid + NADH; enzyme: Dihydrolipoyl dehydrogenase, mitochondrial (DLD); EC 1.8.1.4; in Mitochondrial Matrix
11. Glycine + (R)-lipoic acid => Carbon dioxide + 8-[(Aminomethyl)sulfanyl]-6-sulfanyloctanoic acid; enzyme: Glycine dehydrogenase [decarboxylating], mitochondrial (GLDC); EC 1.4.4.2; in Mitochondrial Matrix
12. 8-[(Aminomethyl)sulfanyl]-6-sulfanyloctanoic acid + Tetrahydrofolic acid => 5,10-Methylene-THF + Ammonia + Dihydrolipoate; enzyme: Aminomethyltransferase, mitochondrial (AMT); EC 2.1.2.10; in Mitochondrial Matrix

Linked pathways:
Glutamate Metabolism (SMP0000072) via L-Glutamic acid; Histidine Metabolism (SMP0000044) via L-Histidine; Urea Cycle (SMP0000059) via Carbamoyl phosphate; Citric Acid Cycle (SMP0000057) via Pyruvic acid; Aspartate Metabolism (SMP0000067) via L-Aspartic acid; Glycine and Serine Metabolism (SMP0000004) via L-Serine, Glycine

References:
PMID 4585091, PMID 17189259, PMID 20132793, PMID 2674117, PMID 14702039, PMID 18342636, PMID 11984834, PMID 14654938, PMID 2886907, PMID 2565875, PMID 8530107, PMID 7916645, PMID 9711878, PMID 12955727, PMID 11474210